Regulon: SMb20667 regulon
Species: Xanthobacter autotrophicus Py2
Database: RegPrecise 3
Biological process: Sugar utilization
Regulator family: LacI
Regulator locus tag: Xaut_1029
Regulog: SMb20667 - Rhizobiales
Regulator type: Transcription factor
Size: 6 genes in 2 operons
Method: comparative genomics reconstruction; positions are relative to the first gene's start codon

Regulated operons:
Operon COG2271-ygbJ-ygbM-ygbK
  Sites: TTTTGGCAGCGCTACCATTT at -131 (score 6.4); GTTTGGCAGCGCTGCCACTG at -108 (score 6.2); TGATGGCAGCGCTGCCATGC at -76 (score 6.1)
  COG2271 (Xaut_1028): Putative sugar acid transporter, MFS family
  ygbJ (Xaut_1027): 3-hydroxyacid dehydrogenase/reductase
  ygbM (Xaut_1026): Hydroxypyruvate isomerase (EC 5.3.1.22)
  ygbK (Xaut_1025): Uncharacterized protein conserved in bacteria
Operon SMb20667-ygbL
  Sites: GCATGGCAGCGCTGCCATCA at -210 (score 6.1); CAGTGGCAGCGCTGCCAAAC at -178 (score 6.2); AAATGGTAGCGCTGCCAAAA at -155 (score 6.4)
  SMb20667 (Xaut_1029): Putative transcriptional regulator SMb20667, LacI family
  ygbL (Xaut_1030): Ribulose-5-phosphate 4-epimerase and related epimerases and aldolases
